BioModels BIOMD0000000887: Lim2014 - HTLV-I infection A dynamic struggle between viral persistence and host immunity

Organism: Homo sapiens
Publication: PMID 24583256
Annotated as: NCIT:C14223, NCIT:C17930

This is a four-dimensional, non-linear system of ordinary differential equations that describes the dynamic interactions among viral expression, infected target cell activation, and the HTLV-I-specific CTL response.

Compartments: compartment (size 1) NCIT:C13356

Species
- x: initial 850; CL:0000492; BTO:0000152
- u: initial 0.1; CL:0000492
- y: initial 0.5; CL:0000492; BTO:0000152
- z: initial 0.1; CL:0000910

Reactions
1. CD4_Production: (nothing) => x
   rate = compartment * Constant_flux__irreversible(lambda)
   NCIT:C18081
2. Infectious_Transmission: x => u
   modifier: y (raises the rate)
   rate = compartment * Function_for_Infectious_Transmission(beta, x, y)
   GO:0019089
3. CD4_Natural_Death: x => (nothing)
   rate = compartment * mu_1 * x
   GO:0008219
4. Mitotic_Transmission: (nothing) => u
   modifier: y (raises the rate)
   rate = compartment * Function_for_Mitotic_Transmission(r, y)
   NCIT:C16864, GO:0019089
5. CD4LI_Spontaneous_Activation: u => y
   rate = compartment * tau * u
   GO:0042110
6. CD4LI_Natural_Death: u => (nothing)
   rate = compartment * mu_2 * u
   GO:0008219
7. CD4AI_Lysis_CTL: y => (nothing)
   modifier: z (raises the rate)
   rate = compartment * Function_for_CD4AI_Lysis_CTL(gamma, y, z)
   GO:0001913
8. CD4AI_Natural_Death: y => (nothing)
   rate = compartment * mu_3 * y
   GO:0008219
9. CTL_Proliferation: (nothing) => z
   modifier: y (raises the rate)
   rate = compartment * Function_for_CTL_Proliferation(nu, y)
   NCIT:C18081
10. CTL_Natural_Death: z => (nothing)
   rate = compartment * mu_4 * z
   GO:0008219

Functions
- Constant_flux__irreversible(v) = v
- Function_for_Mitotic_Transmission(r, y) = r * y
- Function_for_Infectious_Transmission(beta, x, y) = beta * x * y
- Function_for_CTL_Proliferation(nu, y) = nu * y
- Function_for_CD4AI_Lysis_CTL(gamma, y, z) = gamma * y * z

Parameters
lambda = 10; beta = 0.001; r = 0.011; tau = 0.003; gamma = 0.029; nu = 0.036; mu_1 = 0.012; mu_2 = 0.03; mu_3 = 0.03; mu_4 = 0.03